iCHOv1_DG44: Glyoxylate Metabolism
Organism: Cricetulus griseus
1 reaction and 1 gene.
The model file names no subsystems; reactions are grouped by the subsystem or pathway that their identifiers have in BiGG, VMH, KEGG or MetaCyc, so a group may be only a fragment of its pathway.

- Glyoxylate + H+ + NADPH → Glycolate + NADP+ in the cytosol. Glycolate dehydrogenase (NADP) (EC 1.1.1.79), encoded by Grhpr.